Pathway figure: Radical SAM enzyme QueE defines a new minimal core fold and metal-dependent mechanism
Paper: Radical SAM enzyme QueE defines a new minimal core fold and metal-dependent mechanism. Daniel P. Dowling, et al. Nat Chem Biol. 2014 Feb;10(2):106-112. PMC3939041, Figure 1
Possible Homo sapiens genes, matched automatically to the figure's text: MUC7, GCH1

Caption: GTP is converted to CPH4 by the sequential action of GCH I and QueD. QueE catalyzes the AdoMet-and Mg2+-dependent rearrangement of CPH4 to CDG. QueC catalyzes the ATP-dependent conversion of CDG and ammonia to preQ0. Two deazapurine natural products derived from preQ0 are depicted: the antibiotic toyocamycin and the ubiquitous hypermodified tRNA base queuosine.
